An enzyme

[Reaction]
6-methylsalicylate = 3-methylphenol + CO2

[Reactions in KEGG]
6-Methylsalicylate <=> 3-Cresol + CO2 (R03567)

[Substrates]
6-methylsalicylate

[Products]
3-methylphenol; CO2

This enzyme is 6-methylsalicylate decarboxylase.
EC 4.1.1.52
Class: Lyases > Carbon-carbon lyases > Carboxy-lyases
Systematic name: 6-methylsalicylate carboxy-lyase (3-methylphenol-forming)
Also called: 6-methylsalicylic acid (2,6-cresotic acid) decarboxylase; 6-MSA decarboxylase; 6-methylsalicylate carboxy-lyase

[Orthologs]
6-methylsalicylate decarboxylase (PATG, K22213)

[History]
EC 4.1.1.52 created 1972, modified 2011

[References]
Light RJ. 6-methylsalicylic acid decarboxylase from Penicillium patulum. Biochim Biophys Acta 191:430-8 (1969) PMID:5354271
Vogel G and Lynen F. 6-Methylsalicylsaure-Decarboxylase. Naturwissenschaften 57:664 (1970)
